TonB1 TonB (tonB1, PA5531); also called tonB

Organism: Pseudomonas aeruginosa PAO1
Location: Unknown
General function: bacterial-type flagellum-dependent swarming motility, single-species biofilm formation, high-affinity ferric iron transport, cellular response to antibiotic, pathogenesis, type IV pilus-dependent motility, siderophore transport, transport, iron assimilation
Specific function: siderophore transmembrane transporter activity, energy transducer activity